Rbm8a: innate immunity interactions
Curated in InnateDB. Organism: Mus musculus.

- Eed interacts with Rbm8a (physical association). coimmunoprecipitation, stem cell, embryo, PMID 24457600; affinity chromatography technology, PMID 24457600